Complex: NCOA1-SRA1 complex
Species: Homo sapiens
Database: CORUM
Description: The authors conclude that SRA exists in a ribonucleoprotein complex containing SRC-1 and that this complex is recruited by a steroid receptor.
Synonyms: SRA-SRC-1 ribonucleoprotein complex
Functions: nucleus; signaling; positive regulation of DNA-templated transcription
Cell line: in vitro
Purification: coimmunoprecipitation; molecular sieving
Reference: PMID 10199399

Subunits (2):
- NCOA1 (nuclear receptor coactivator 1): Nuclear receptor coactivator 1
- SRA1 (steroid receptor RNA activator 1): Steroid receptor RNA activator 1
